Relations of Homo sapiens RAF1 in Comparative Toxicogenomics Database, through Pathway Commons
This database curates links between chemicals and genes. Its gene-to-gene pairs are inferred by rule, often only because both genes are linked to the same chemical, so the cited papers may not show a direct effect.

RAF1 changes the state of CASP3 [PMID 27222248]; CASP8 [PMID 27222248]; MAPK1 [PMID 1330321, 3287375, 7898932, 7992057, 8223433, 8226933 and 103 more]; MAPK3 [PMID 1330321, 3287375, 7898932, 7992057, 8223433, 8226933 and 103 more]; PARP1 [PMID 27222248].
RAF1 controls expression of CD14 [PMID 18628207]; CDKN1A [PMID 18296682, 18951945]; CFTR; RB1 [PMID 18628207]; TNFRSF10B [PMID 27222248].
RAF1 has its state changed by ALB [PMID 16862215, 17618427]; ARRB1 [PMID 16862215]; CHRNA7 [PMID 16862215]; CYP1A2 [PMID 16862215]; CYP2A6 [PMID 16862215]; CYP2C9 [PMID 16862215]; EGF; ESR1 [PMID 16862215, 27273787]; HRAS [PMID 1386920, 1639773, 1708096, 1990291, 1996324, 7758431 and 49 more]; MED25 [PMID 16862215, 27273787]; SLC19A3 [PMID 10737593, 26528626]; SLC22A1 [PMID 9260930, 10737593, 11388889, 12110607, 16141367, 16142924 and 6 more]; SLC22A2 [PMID 9260930, 10737593, 12110607, 16141367, 17220237, 19740083 and 3 more]; SLC22A23 [PMID 10737593, 28597291]; SLC22A3 [PMID 9830022, 10737593, 10966924, 12110607, 12411423, 16141367 and 4 more]; SLC29A4 [PMID 10737593, 20858707]; SLC47A1 [PMID 10737593, 22419765]; SLC47A2 [PMID 10737593, 22419765]; SLC6A2 [PMID 10737593, 24841869, 29908239]; SLC6A3 [PMID 10737593, 17250655, 24841869, 29908239]; SNCA [PMID 10737593, 19032594]; SRC [PMID 7542586, 7692235, 8876196, 9020159, 9234708, 9689060 and 65 more]; TGFA; VEGFA.
RAF1 is affected by (20R)-protopanaxadiol [PMID 31805304]; 17beta-estradiol [PMID 12432273, 15930183, 16029874, 27026707]; 2,2',4,4',5,5'-hexachlorobiphenyl [PMID 20840854]; 2,2',4,4'-Tetrabromodiphenyl ether [PMID 26988655]; 3,3',4,4',5-pentachlorobiphenyl [PMID 20840854]; 3,3',4,4'-tetrachlorobiphenyl [PMID 18708364]; 4-(N-nitrosomethylamino)-1-(3-pyridyl)butan-1-one [PMID 17459420]; 5-fluorouracil [PMID 15152939]; Aroclor 1254 [PMID 8471063, 18708364]; Arsenic Trioxide [PMID 20458559, 27794399]; Copper [PMID 20931265, 30911355]; Cruentaren A [PMID 24450340]; Delta(9)-tetrahydrocannabinol [PMID 12834810]; Dictamnine [PMID 34861243]; Docetaxel [PMID 15970518]; FR900359 [PMID 37730182]; LY294002 [PMID 12834810, 16763222, 24568969]; Methanandamide [PMID 12834810]; N(alpha)-methyl-L-tryptophan [PMID 31054353]; N-acetyl-L-cysteine [PMID 18442981]; N-benzyloxycarbonyl-L-leucyl-L-leucyl-L-leucinal [PMID 27794399]; N-methyl-4-phenylpyridinium [PMID 10737593]; Nicotine [PMID 16862215, 17459420]; PD173074 [PMID 27794399]; Parthenin [PMID 25196075].
RAF1 is affected by PhIP [PMID 22307971]; Resveratrol [PMID 12510025, 18089832, 18708364]; SR 144528 [PMID 12834810]; SU6656 [PMID 19133285]; Salvianolic acid A [PMID 29385302]; U0126 [PMID 12710931]; acetylsalicylic acid [PMID 20457246]; aconitine [PMID 16862215]; all-trans-retinoic acid [PMID 19038232]; alvespimycin [PMID 19440035]; andrographolide [PMID 24814888]; atrazine [PMID 22378314]; benzo[a]pyrene [PMID 20840854, 27901495]; benzo[a]pyrene diol epoxide I [PMID 19150397]; benzo[e]pyrene [PMID 30157460]; bisdemethoxycurcumin [PMID 35735092]; bortezomib [PMID 12893773, 18445700]; cadmium atom [PMID 14499349, 20153348]; cadmium dichloride [PMID 25744307, 32512071, 33129824]; caffeic acid [PMID 27720869]; caffeine [PMID 35688186]; cannabidiol [PMID 32992648]; chelator [PMID 30911355]; coumarin [PMID 35688186]; crocidolite asbestos [PMID 17191120].
RAF1 is affected by demethoxycurcumin [PMID 34291863]; deoxycholic acid [PMID 14747693]; dibutylstannane [PMID 24038145]; dieldrin [PMID 15888667]; dimethyl sulfoxide [PMID 31265865]; dimethylarsinic acid [PMID 23192986]; dioxygen [PMID 32992648]; doxorubicin [PMID 29803840]; eckol [PMID 21514314]; emodin [PMID 16045814]; endosulfan [PMID 15888667]; folic acid [PMID 16361273]; geldanamycin [PMID 19167484, 24450340]; genistein [PMID 19038232]; heptachlor [PMID 15888667]; hexachlorocyclohexane [PMID 15888667]; hydroquinone [PMID 22245671]; hydroxyflutamide [PMID 28163245]; imatinib methanesulfonate [PMID 26456889]; lapatinib [PMID 32890875]; lead diacetate [PMID 19133285]; lovastatin [PMID 19360310, 19760159]; metformin [PMID 23707609]; methapyrilene [PMID 30157460]; methylarsonic acid [PMID 23192986].
RAF1 is affected by naphthalene [PMID 14595851]; naringin [PMID 18296682]; niclosamide [PMID 28284560]; ouabain [PMID 28795476]; ozone [PMID 32992648]; paclitaxel [PMID 12510025, 18516295]; panobinostat [PMID 18445700]; paracetamol [PMID 25704631, 27720869]; phenethyl isothiocyanate [PMID 26456889]; phosphate [PMID 16763222]; potassium dichromate [PMID 11678601]; progesterone [PMID 17492661]; quercetin [PMID 12653748, 12888923, 21308698]; quinomethionate [PMID 15387888]; rimonabant [PMID 12834810]; romidepsin [PMID 15014036]; rottlerin [PMID 15949478]; saponin [PMID 16113053]; simvastatin [PMID 19360310]; sirolimus [PMID 15767555]; sodium arsenite [PMID 9442025, 23192986, 32890875]; sorafenib [PMID 19139124, 21341678, 21531053]; styrene [PMID 15212811]; tanespimycin [PMID 10564678, 34291863]; testosterone [PMID 20372086].
RAF1 is affected by tetrahydropalmatine [PMID 20109541]; thapsigargin [PMID 22378314]; thiosemicarbazone [PMID 20931265]; tributylstannane [PMID 24038145]; trichostatin A [PMID 28542535]; tunicamycin [PMID 22378314]; ursodeoxycholic acid [PMID 14747693]; valproic acid [PMID 25979313]; vorinostat [PMID 12893773, 16144943, 19440035]; wortmannin [PMID 24568969, 28163245]; zoledronic acid [PMID 12799645].
RAF1 is in a complex with AHR; ARNT; KRAS [PMID 9253109, 17097148]; RB1.